Granulin biogenesis, quality control at the ribosome during its synthesis, and molecular mechanism of FTLD associated with mutations in the signal peptide of the granulin precursor
Granulin in Frontotemporal Lobar Degeneration: Molecular Mechanisms of the Disease. Zemfira N. Karamysheva, et al. Front Neurosci. 2019;13:395. PMC6494926, F1

Granulin biogenesis, quality control at the ribosome during its synthesis, and molecular mechanism of FTLD associated with mutations in the signal peptide of the granulin precursor. (A) Schematic presentation of GRN, precursor protein structure, and known missense mutations in the signal peptide. Progranulin pre-mRNA transcript is synthesized in the nucleus from GRN gene in the chromosome 17. It has 13 exons with exons 2–13 containing protein coding region. After splicing, mRNA is exported to cytoplasm for translation. Progranulin precursor (63.5 kDa protein) consists of N-terminal cleavable signal peptide (green line with indicated position of the cleavage by the signal peptidase shown as purple scissors) and 7.5 repeats (green ovals): P (half-repeat, paragranulin), G (granulin 1), F (granulin 2), B (granulin 3), A (granulin 4), C (granulin 5), D (granulin 6), and E (granulin 7). Repeats are connected by linker sequences (light orange boxes). Proteases are shown as brown scissors. Signal peptide sequence presented with known missense mutations L (V5L), R (W7R), D (A9D), corresponding amino acid residues in the wild-type signal peptide are underlined. (B) PGRN protein trafficking and processing. During early translation step on the ribosome (purple hemispheres), N-terminal signal peptide of progranulin (green line) is recognized by Signal Recognition Particle (SRP) (shown in orange) and ribosome-nascent chain complex is targeted to ER for signal peptide cleavage (purple scissors), posttranslational modifications, and further processing and transport. Full length protein could be processed to 6 kDa granulins in lysosomes by cathepsins (brown scissors are symbols for all proteases involved in posttranslational processing) or secreted outside and undergo extracellular processing. Uptake of full-length protein is governed by endocytosis with the help of sortilin receptor (blue box) or through alternative PSAP (prosaposin)-dependent pathway with involvement of mannose 6-phosphate receptor (M6PR) and low density lipoprotein receptor-related protein 1 (LRP1) (gray blue box). (C) Loss of interaction with targeting factor, SRP, activates RAPP pathway. During normal translational event, PGRN with N-terminal signal sequence is targeted to ER through interaction with SRP. Amino acid sequence of signal peptide and location of reported clinical mutations are shown on (A). When A9D or W7R mutations in signal peptide is detected or SRP is defective or lost, nascent chain is no longer targeted to ER by SRP. It leads to the RAPP pathway activation and degradation of the GRN mRNA.

Text mining of the figure suggests these Homo sapiens genes: GRN, PSAP, M6PR, LRP1
Text mining of the figure suggests these Mus musculus genes: Grn, Psap, M6pr, Lrp1
